digalactosylceramide galactohydrolase
KEGG reaction R04019

Equation
Digalactosylceramide + H2O <=> Galactosylceramide + D-Galactose

Compounds
  H2O (C00001, H2O)
  D-Galactose (C00124, C6H12O6)
  Galactosylceramide (C02686, C25H46NO8R)
  Digalactosylceramide (C06126, C31H56NO13R)

Substrate-product pairs
  D-Galactose / Digalactosylceramide (RC00049)
  Galactosylceramide / Digalactosylceramide (RC00049)

Pathways
  Sphingolipid metabolism (map00600)

Enzymes
  alpha-galactosidase (EC 3.2.1.22)

Orthologs
  alpha-galactosidase (GLA, K01189): human GLA
  alpha-galactosidase (melA, K07406): E. coli melA
  alpha-galactosidase (galA, rafA, K07407): Arabidopsis AT3G56310, AGAL2, AGAL1

Comment
  Same as: R06094
